# Odorant family 8
Organism: Homo sapiens
Source: GPCRdb, subfamily

Members (26):
1. OR8A1, OR8B12, OR8B2, OR8B3, OR8B4, OR8B8, OR8D1, OR8D2, OR8D4, OR8G1, OR8G5, OR8H1, OR8H2, OR8H3, OR8I2, OR8J1, OR8J2, OR8J3, OR8K1, OR8K3, OR8K5, OR8S1, OR8U1, OR8U3, OR8U8, OR8U9